S-methyl-5'-thioadenosine degradation I

Organisms with evidence: Klebsiella oxytoca, Klebsiella pneumoniae, Bacillus subtilis, Arabidopsis thaliana, Oryza sativa, Lupinus luteus, Oryza sativa
Source: PlantCyc 17.0

Reactions in order:
1. S-methyl-5'-thioadenosine + H2O => 5-(methylsulfanyl)-D-ribose + adenine (EC 3.2.2.9, 3.2.2.16; METHYLTHIOADENOSINE-NUCLEOSIDASE-RXN)
   enzyme: MTA nucleosidase [Lupinus luteus], gene not recorded; inhibited by adenosine 5'-carboxamide, (S)-9-(2,3-dihydroxypropyl)-adenine, adenine (competitive), decoyinine, sinefungin, 3-deazaadenine, EHNA; evidence: PMID 6783408. Note: This enzyme has been purified to homogeneity from lupin (Lupinus luteus) seeds [PMID 6783408]. It catalyzes the hydrolytic cleavage of 5'methylthioadenosine (MTA) with the formation of adenine and 5'-methylthioribose (MTR). Although the enzyme can catalyze 5'-methylthioinosine, its Vmax for MTA and its adenosyl counterparts is 50 times higher. Adenine is a potent competitive inhibitor (Ki = 11 μM), whereas MTR is a poor inhibitor (Ki = 1060 μM). 3-Deazaadenine and EHNA are also powerful inhibitors (Ki = 19 μM and 37 μM, respectively). As dithiothreitol and p-hydroxymercuribenzoate had no apparent effect on lupin MTA nucleosidase, it was speculated that sulfhydryl groups are not essential for this enzyme's activity.
2. ATP + 5-(methylsulfanyl)-D-ribose => H+ + ADP + S-methyl-5-thio-α-D-ribose 1-phosphate (EC 2.7.1.100; 5-METHYLTHIORIBOSE-KINASE-RXN)
   enzyme: MTR kinase [Oryza sativa], encoded by MTK1; evidence: PMID 15557090. Note: 5-Methylthioribose kinases catalyze the phosphorylation of the C-1 hydroxyl group of the ribose moiety of methylthioribose (MTR) to yield 5-methylthioribose-1-phosphate. The MTR kinase, MTK1 encoded by the rice MTK1 gene has been expressed in E.coli and purified for kinetic analysis. The specific activity of the purified enzyme was determined to be 19.4 nmol.min^-1.mg^-1 of enzyme; a factor much lower (3- to 30-fold less) than that found for bacterial MTR kinases. A plot of substrate versus velocity yielded a sigmoidal-shaped rather than a parabolic curve that suggested cooperative enzyme kinetics. The resulting K0.5 for MTR at ATP = 4 mM was estimated at 16.8 μM, while K0.5 for ATP at MTR = 100 μM was 184 μM. In vivo, regulation of rice MTK genes was linked to sulfur metabolism, where very high gene induction was noted in sulfur-deprived plants (while omission of iron or nitrogen from the nutrient solution resulted in slight down-regulation of those genes).
   enzyme: MTR kinase [Lupinus luteus], gene not recorded; inhibited by S-adenosyl-L-homocysteine, adenine, ADP, p-hydroxymercuribenzoate (irreversible), 4-(methylsulfanyl)-2-oxobutanoate. Note: This enzyme has been purified to homogeneity from lupin (Lupinus luteus) seeds. It catalyzes the ATP-dependent formation of 1-phospho-5-methylthioribose from 5-methylthioribose (MTR). The enzyme was shown to exhibit a strict requirement for divalent metal ions. Of the various metal tested, only Mg2+ and Mn2+ acted as cofactor. ADP, S-adenosylhomocysteine, adenine and α-keto-γ-methiolbutyrate led to a 66, 36, 25 and 10% inhibition of the reaction rate. %-isobutylthioribose, an analog of the natural phosphate acceptor, proved to be a substrate for the enzyme, and also acted as a potent competitive inhibitor (Ki = 1.4 μM). Moreover, lupin MTR kinase is completely and irreversibly inhibited by the antisulfhydryl reagent p-hydroxymercuribenzoate indicating that sulfhydryl groups are essential for this enzyme's activity. The subunit composition of the enzyme has not been elucidated.
   enzyme: S-methyl-5-thioribose kinase [Arabidopsis thaliana], encoded by AT1G49820

Genes (2): MTK1, AT1G49820

Identifier: PWY-6754
Pathway class: S-methyl-5'-thioadenosine Degradation
Part of: L-methionine salvage cycle II (plants); L-methionine salvage cycle I (bacteria and plants)
Linked pathways: S-methyl-5-thio-α-D-ribose 1-phosphate -> S-methyl-5-thio-α-D-ribose 1-phosphate degradation I
Expected taxonomic range: Archaea; Bacteria; Embryophyta
References: PMID 8694776, 12022921, 2854458

Summary:
General Background S-methyl-5'-thioadenosine (MTA) is a side product in the biosynthesis of several important compounds. An important case is polyamine synthesis, where L-methionine is consumed through the utilization of S-adenosyl-L-methionine (SAM) in a reaction that releases MTA (see the pathway superpathway of polyamine biosynthesis II). MTA is a strong inhibitor of polyamine biosynthesis and transmethylation reactions, and its concentration needs to be tightly regulated. Another example is found in the pathogen Pseudomonas aeruginosa, where MTA is a by product in the synthesis of the autoinducer compounds PAI-1 and PAI-2 (see autoinducer AI-1 biosynthesis). To ensure that the pathways that produce MTA as a byproduct are not blocked, the organism must remove this compound. The most common way of achieving it is through the methionine salvage pathway, in which MTA is recycled through a series of reactions back to AMP and L-methionine. While the methionine salvage pathway is widely conserved, its initial steps, converting MTA to S-methyl-5-thio-α-D-ribose 1-phosphate, differ among microorganisms and plants (such as the bacteria Klebsiella pneumoniae [PMID 8694776] and Bacillus subtilis [PMID 12022921]), protozoans (such as Giardia intestinalis and Plasmodium falciparum [PMID 2854458]) and mammalian cells. The different routes employed by these organisms are described in the different pathways under S-methyl-5'-thioadenosine Degradation. About This Pathway This pathway is found mostly in bacteria and plants. In it MTA is degraded to S-methyl-5-thio-α-D-ribose 1-phosphate (MTRP) in two steps; MTA is initially cleaved to adenine and S-methyl-5-thio-D-ribose (MTR) by 5'-methylthioadenosine nucleosidase, followed by phosphorylation of MTR to MTRP by 5'-methylthioribose kinase.
